The Quiver/Sleepless//Dreammist (QSD) Family (TC 8.A.231)

Transporter Classification Database family. Class 8: Accessory Factors Involved in Transport; subclass 8.A: Auxiliary transport proteins.

The Quiver/Sleepless//Dreammist (QSD) Family

QUIVER/SLEEPLESS/DREAMMIST orthologues in vaious animals are responsible for interactions with shaker-type potassium channels and nicotinic acetylcholine receptors (Wu et al. 2016). It suppress excitability and synaptic transmission by upregulating potassium (K+) channels and downregulating nicotinic acetylcholine receptors (nAChRs) in wake-promoting neurons to facilitate sleep in Drosophila (Wu et al. 2016). Furthermore, the zebrafish mutant dreammist implicates sodium homeostasis in sleep regulation (Barlow et al. 2023). Dreammist (dmist), the loss of which results in behavioural hyperactivity and reduced sleep at night, is encoded by a gene that is neuronally expressed (the dmist gene) and is conserved across vertebrates. It encodes a small single- or double-pass transmembrane protein that is structurally similar to the Na+,K+-ATPase regulator, FXYD1/Phospholemman. Disruption of either fxyd1 or atp1a3a, a Na+,K+-ATPase alpha-3 subunit associated with several heritable movement disorders in humans, led to decreased night-time sleep. Since atpa1a3a and dmist mutants have elevated intracellular Na+ levels and non-additive effects on sleep amount at night, Barlow et al. 2023 proposed that Dmist-dependent enhancement of Na+ pump function modulates neuronal excitability to maintain normal sleep behaviour.

There are two subfamilies, 1 and 2; they are of different lengths but the same topologies with two TMSs and the N-and C-termini. However, membes of the two families do not bring each other up using TC BLAST. Their common origin is not established.